Glycine and Serine Metabolism in Plasmodium berghei
Subsystem of iAM_Pb448, a genome-scale metabolic model of Plasmodium berghei. It holds 3 reactions and 7 genes.
The model file names no subsystems; reactions are grouped by the subsystem or pathway that their identifiers have in BiGG, VMH, KEGG or MetaCyc, so a group may be only a fragment of its pathway.

1. Glycine cleavage system  mitochondrial (GLYCLm), EC 1.4.4.2, 1.8.1.4, 2.1.2.10
   Glycine + NAD+ + 5,6,7,8-Tetrahydrofolate => CO2 + 5,10-Methylenetetrahydrofolate + NADH + Ammonium  (mitochondria)
   Genes: PBANKA_091550 and PBANKA_144690 and (PBANKA_114130 or PBANKA_131590)

2. Glycine hydroxymethyltransferase, reversible (GHMT2r), EC 2.1.2.1
   L-Serine + 5,6,7,8-Tetrahydrofolate <=> Glycine + H2O + 5,10-Methylenetetrahydrofolate  (cytosol)
   Genes: PBANKA_145020 or PBANKA_131980

3. Glycerate kinase (GLYCK2), EC 2.7.1.31, 2.7.1.165
   ATP + (R)-Glycerate => D-Glycerate 2-phosphate + ADP + H+  (cytosol)
   Genes: PBANKA_136430

Genes: PBANKA_091550, PBANKA_144690, PBANKA_114130, PBANKA_131590, PBANKA_145020, PBANKA_131980, PBANKA_136430